SNORD81 (Homo sapiens): relations recorded in Comparative Toxicogenomics Database

SNORD81 is affected by 17beta-estradiol [PMID 31614463]; valproic acid [PMID 29154799].